Pathway figure: Glucose metabolism reprogrammed by overexpression of IKK-epsilon promotes pancreatic tumor growth
Paper: Glucose metabolism reprogrammed by overexpression of IKK-epsilon promotes pancreatic tumor growth. Haseeb Zubair, et al. Cancer Res. ;76(24):7254-7264. PMC5161695, F7
Possible Homo sapiens genes, matched automatically to the figure's text: GSK3B, PCK1, HK2, PKLR, PFKL, TPI1, TKT, PGK1, GCK, LDHA

Caption: IKKε promotes glycolytic-metabolism and pancreatic tumor growth through its regulation of Akt/GSK3β/c-MYC axis. c-MYC is an important mediator of IKKε signaling whose nuclear-retention and -stabilization is controlled by IKKε through a chain of events that include Akt activation resulting in inhibitory phosphorylation of GSK3β and the escape of c-MYC from GSK3β-mediated nuclear-efflux and subsequent degradation. Once stabilized, c-MYC activates multiple factors of glycolytic pathway with concomitant increase in glucose-uptake and lactate-efflux, leading to quick and efficient energy production to serve as prelude for synthesis of downstream molecules/factors involved in pancreatic tumor growth and metastasis.
